Transport systems of one family in the Transporter Classification Database (Porters (uniporters, symporters, antiporters)).

The Y615 protein Bacteria
  Example: Y615 of Synechocystis PCC6803
  Protein: sll0615 (P52876) - GDT1-like protein sll0615 - Synechocystis sp. (strain ATCC 27184 / PCC 6803 / Kazusa) - 6 TMS - Cell membrane / Multi-pass membrane protein
  PMIDs: 8590279, 8905231

Uncharacterized protein of 194 aas and 6 TMSs with two 3-TMS repeats.
  Example: UP of Streptomyces griseus [Actinobacteria]
  Protein: G0PPC8 - Putative uncharacterized protein - Streptomyces griseus XylebKG-1 - 6 TMS

Uncharacterized protein of 213 aas and 6 TMSs
  Example: UP of Chlorobium chlorochromatii [Chlorobi]
  Protein: Q3ASG5 - Putative uncharacterized protein - Chlorobium chlorochromatii (strain CaD3) - 7 TMS

Uncharacterized protein of 192 aas probably with 6 TMSs in a 3 + 3 TMS repeat unit.
  Example: UP of Acidovorax ebreus [β-Proteobacteria]
  Protein: B9MIH1 - Putative uncharacterized protein - Acidovorax ebreus (strain TPSY) - 5 TMS

Chloroplast thylakoid GDT-1-like protein or photosynthesis-affected protein-71, PAM71 or CCHA1 of 370 aas with 6 TMSs in a 3 + 3 TMS arrangement. It takes up Mn2+ and influences both Mn2+ and Ca2+ homeostasis in the chloroplast. It is necessary for photosystem II function due to its Mn2+ uptake activity (Schneider et al. 2016; Hoecker et al. 2017). It is an Mn2+/H+ exchanger, which transport Mn2+ from the chloroplast stroma into the acidic thylakoid lumen (Schneider et al. 2016). It might be a chloroplast-localized Ca2+/H+ antiporter as well (Wang et al. 2016) since it regulates Ca2+, Mn2+ and pH homeostasis and is required for chloroplast development.
  Example: PAM71 orCCHA1 of Arabidopsis thaliana
  Substrates: calcium(2+), manganese(2+), hydron
  Protein: PAM71 (Q94AX5) - Protein PAM71, chloroplastic - Arabidopsis thaliana (Mouse-ear cress) - 7 TMS - Plastid / Multi-pass membrane protein

Manganese (Mn2+):proton exchanger, CGLD1, of 340 aas (Schneider et al. 2016; ).
  Example: CGLD1 of Chlamydomonas reinhardtii (Chlamydomonas smithii)
  Substrates: manganese(2+), proton
  Protein: A8I8C6 - Predicted protein - Chlamydomonas reinhardtii - 6 TMS

Photosynthesis-affected mutant 71, PAM71 homologue, PAM71-HL, of 359 aas and 7 TMSs (Hoecker et al. 2017). Probably a manganese ion transporter; a member of the UPF0016 family.
  Example: PAM71-HL of Arabidopsis thaliana (Mouse-ear cress)
  Substrates: manganese(2+), calcium ion, hydron
  Protein: PAM71-HL (Q9T0H9) - Protein PAM71-homolog, chloroplastic - Arabidopsis thaliana (Mouse-ear cress) - 7 TMS - Plastid / Multi-pass membrane protein

Putative DL-lactate uptake porter of 184 aas and 6 - 7 TMSs (Deutschbauer et al. 2011).
  Example: SO_1071 of Shewanella oneidensis
  Substrates: lactate
  Protein: Q8EHY3 - Uncharacterized protein - Shewanella oneidensis (strain MR-1) - 5 TMS

Uncharacterized protein of 235 aas and probably 6 TMSs in a 3 + 3 TMS arrangement.
  Example: UP of Haloarcula japonica [Archaea]
  Protein: M0LB15 - Uncharacterized protein - Haloarcula japonica DSM 6131 - 6 TMS

Actinomycetota protein of 200 aas and 6 TMSs in a 3 + 3 TMS arrangement. It is in the TMEM165/GDT1 family of proteins.
  Example: AP of Marmoricola sp.
  Protein: HEY5420542.1 - MAG TPA: TMEM165/GDT1 family protein - Marmoricola sp. - 6 TMS

TMEM165/GDT1 family protein of 261 aas and 7 possible TMSs in a 1 + 2 + 2 + 2 TMS arrangement.
  Example: TMEM165 family protein of Halomarina litorea
  Protein: WP_254536028.1 - TMEM165/GDT1 family protein - Halomarina litorea - 7 TMS

The PFT27 protein of 323 aas with 7 putative TMSs in a 1 + 3 + 3 TMS arrangement, in which the 3 TMS unit is possibly a repeat seqence.
  Example: PFT27 of Mus musculus [Animals]
  Protein: Tmem165 (P52875) - Putative divalent cation/proton antiporter TMEM165 - Mus musculus (Mouse) - 5 TMS - Membrane / Multi-pass membrane protein
  PMIDs: 3202867, 11116088

Ca2+/Mn2+/Mg2+:H+ antiporter, TMEM165 (PT27; TPARL; SLC64A1) of 324 aas and 7 TMSs in a 1 (N-terminal) + 3 + 3 TMS arrangement (Demaegd et al. 2013). It may be both a Ca2+:H+ and a Mn2+:H+ antiporter (Dulary et al. 2016; Stribny et al. 2020), catalyzing uptake of Mn2+ from the cytoplasm into the golgi lumen. TMEM165 has been linked to congenital disorders of glycosylation (CDG) (Foulquier et al. 2012). It may influence glycosylation due to its Mn2+ transport activity that regulates Mn2+ homeostasis in the golgi (Thines et al. 2018). TMEM165 is also required for milk production (Snyder et al. 2019). In humans, both Ca2+ and Mn2+ are required for proper protein glycosylation in cells (Stribny et al. 2020). TMEM165, a Golgi transmembrane protein, is a novel marker for hepatocellular carcinoma, and its depletion impairs invasion activity (Lee et al. 2018). The pathogenicity of TMEM165 variants using structural modeling based on AlphaFold 2 predictions has been presented (Legrand et al. 2023). Mutations in the gene encoding TMEM165 are a cause of a new type of congenital disorder of glycosylation (CDG) (Jankauskas et al. 2024). Comprehensive studies of TMEM165 in different model systems, including mammals, yeast, and fish uncovered the new realm of Mn2+ homeostasis regulation. TMEM165 was shown to act as a Ca2+/Mn2+:H+ antiporter in the medial- and trans-Golgi network, pumping the metal ions into the Golgi lumen and protons outside. Disruption of TMEM165 antiporter activity results in defects in N- and O-glycosylation of proteins and glycosylation of lipids. Impaired glycosylation of TMEM165-CDG arises from a lack of Mn2+ within the Golgi. Nevertheless, Mn2+ insufficiency in the Golgi is compensated by the activity of the ATPase SERCA2. TMEM165 turnover has also been found to be regulated by the Mn2+ cytosolic concentration. Besides causing CDG, the functional involvement of TMEM165 in several other pathologies including cancer and mental health disorders has been described. This systematic review summarizes the available information on TMEM165 molecular structure, cellular function, and its roles in health and disease (Jankauskas et al. 2024). It may catalyze Ca2+ import into lysosomes (Zhang et al. 2025).
  Example: TMEM165 of Homo sapiens (Q9HC07) [Animals]
  Substrates: calcium(2+), manganese cation, proton
  Protein: TMEM165 (Q9HC07) - Putative divalent cation/proton antiporter TMEM165 - Homo sapiens (Human) - 5 TMS - Membrane / Multi-pass membrane protein

Golgi Ca2+:H+ and Mn2+:H+ antiporter, Gdt1 (GCR-1-dependent translation factor 1) or TMEM165 (Demaegd et al., 2013). Involved in ion homeostasis (Dulary et al. 2016), specifically Mn2+ homeostasis (Thines et al. 2018).
  Example: Gdt1 of Saccharomyces cerevisiae (P38301) [Yeast]
  Substrates: calcium(2+), manganese(2+), proton
  Protein: GDT1 (P38301) - Divalent cation/proton antiporter GDT1 - Saccharomyces cerevisiae (strain ATCC 204508 / S288c) (Baker's yeast) - 7 TMS - Vacuole membrane / Multi-pass membrane protein

The YD68 protein Yeast YD68 of Schizosaccharomyces pombe
  Protein: SPAC17G8.08c (Q10320) - GDT1-like protein C17G8.08c - Schizosaccharomyces pombe (strain 972 / ATCC 24843) (Fission yeast) - 7 TMS - Membrane / Multi-pass membrane protein
  PMIDs: 11859360

Golgi Ca2+ ion homeostasis protein, TM protein PFT27, of 515 aas and 8 putative TMSs in a 2 (N-terminal) + 3 (middle) + 3 (C-terminal) TMSs.
  Example: Transmembrane protein PFT27 of Pyrenophora tritici-repentis (Wheat tan spot fungus) (Drechslera tritici-repentis)
  Substrates: calcium(2+)
  Protein: B2WDS4 - Transmembrane protein PFT27 - Pyrenophora tritici-repentis (strain Pt-1C-BFP) (Wheat tan spot fungus) - 5 TMS

3 TMS homologue of 89 aas
  Example: 3 TMS homologue of Leptonema illini [Spirochaetes]
  Protein: H2CHC3 - Putative uncharacterized protein - Leptonema illini DSM 21528 - 3 TMS

3 TMS homologue of 90 aas
  Example: 3 TMS homologue of Bdellovibrio bacteriovorus [δ-Proteobacteria]
  Protein: Q6MMB9 - Putative uncharacterized protein - Bdellovibrio bacteriovorus (strain ATCC 15356 / DSM 50701 / NCIB 9529 / HD100) - 3 TMS

Together, these records describe The Ca2+:H+ Antiporter-2 (CaCA2) Family (TC 2.A.106).